Hemk1, HemK methyltransferase family member 1 (Rattus norvegicus)

Lipid-related gene in the LIPID MAPS Proteome Database (LMP013197). Gene ID 300989. UniProt B1WBZ2.

Synonyms: RGD1308293;
Alternate names: hemK methyltransferase family member 1;
Map Location: 8q32
GO function: nucleic acid binding (IEA); protein methyltransferase activity (IEA)
GO component: mitochondrion (IEA)
Domains: DNA methylase, N-6 adenine-specific, conserved site; Modification methylase HemK; Protein-(glutamine-N5) methyltransferase, release factor-specific; S-adenosyl-L-methionine-dependent methyltransferase